Pathway: lipid IV(A) biosynthesis
Organism: Legionella pneumophila (strain Corby)

Class: Glycolipid biosynthesis

Sub-pathway: lipid IV(A) from (3R)-3-hydroxytetradecanoyl-[acyl-carrier-protein] and UDP-N-acetyl-alpha-D-glucosamine
Step 2 of 6: UDP-3-O-acyl-N-acetylglucosamine deacetylase, gene lpxC (LPC_0533), UniProt A5IAW8, EC 3.5.1.108
  a UDP-3-O-[(3R)-3-hydroxyacyl]-N-acetyl-alpha-D-glucosamine + H2O = a UDP-3-O-[(3R)-3-hydroxyacyl]-alpha-D-glucosamine + acetate [RHEA:67816]
  Cofactors: Zn(2+)
  Evidence for the pathway: by sequence model
Step 6 of 6: Tetraacyldisaccharide 4'-kinase, gene lpxK (LPC_1262), UniProt A5ICX5, EC 2.7.1.130
  a lipid A disaccharide + ATP = a lipid IVA + ADP + H(+) [RHEA:67840]
  Function: Transfers the gamma-phosphate of ATP to the 4'-position of a tetraacyldisaccharide 1-phosphate intermediate (termed DS-1-P) to form tetraacyldisaccharide 1,4'-bis-phosphate (lipid IVA).
  Evidence for the pathway: by sequence model
